Causal activity model. Organism: Mus musculus, Homo sapiens.

1. transmembrane signaling receptor activity, enabled by Chrna7 [direct assay: PMID 16025117]
   input: Jak2 [PMID 16025117]
   occurs in: plasma membrane (part of macrophage) [PMID 16025117]
   part of: negative regulation of cytokine production involved in inflammatory response [PMID 16025117]
   small-molecule activator (+): nicotine
   directly positively regulates (+) step 2 (Jak2 non-membrane spanning protein tyrosine kinase activity) [direct assay: PMID 16025117]
2. non-membrane spanning protein tyrosine kinase activity, enabled by Jak2 [direct assay: PMID 16025117]
   input: Stat3 [PMID 16025117]
   occurs in: cytosol (part of macrophage) [PMID 16025117]
   part of: negative regulation of cytokine production involved in inflammatory response [PMID 16025117]
   directly positively regulates (+) step 3 (Stat3 DNA-binding transcription factor activity, RNA polymerase II-specific) [direct assay: PMID 16025117]
3. DNA-binding transcription factor activity, RNA polymerase II-specific, enabled by Stat3 [direct assay: PMID 16025117]
   occurs in: cytoplasm (part of macrophage) [PMID 16025117]
   part of: negative regulation of cytokine production involved in inflammatory response [PMID 16025117]

Gene products: Chrna7, Jak2, Stat3

Model: Negative regulation of cytokine production involved in inflammatory response via STAT3 by CHRNA7 in macrophages (Mouse).